Pathway figure: The mammalian circadian clock
Paper: Circadian gene variants in cancer. Nicole M. Kettner, et al. Ann Med. ;46(4):208-220. PMC4153443, F1
Candidate Homo sapiens genes, from OCR of the figure and alias matching: FBXL3, CLOCK, RORA, BMAL1

Caption: The mammalian circadian clock. (A) The mammalian circadian clock is comprised of circadian input pathways, such as the light input pathway via the retinohypothalamic tract (RHT), the central clock located in the hypothalamic suprachiasmatic nucleus (SCN), the circadian output pathways including the neuroendocrine and autonomic nervous systems (grey arrows) and peripheral clocks in all tissues studied. (B) A simplified model of the molecular clock. Solid lines show direct regulation of the positive and negative feedback loops by core circadian genes Bmal1, Clock, Ck1δ and ε, Cry, Naps2, Per, Rev-erbα and β, as well as Rorα and γ. The dashed lines show indirect regulation of Rev-erbα and β by PER. The molecular clock also targets clock-controlled genes (CCGs) that regulate diverse cellular processes. The first-order CCGs are controlled by the molecular clock directly at the transcriptional level.
